alpha-D-Fuc3NAc-(1->2)-alpha-L-Rha-(1->2)-alpha-L-Rha-(1->3)-beta-L-Rha-(1->4)-alpha-D-GlcNAc-PP-Und (cpd47289) in ModelSEED biochemistry

formula C89H146N2O28P2, charge -2, mass 1754.077; SMILES CC(=O)N[C@H]1[C@@H](O)[C@@H](C)O[C@H](O[C@H]2[C@H](O[C@H]3[C@H](O[C@@H]4[C@@H](O)[C@H](C)O[C@H](O[C@H]5[C@H](O)[C@@H](NC(C)=O)[C@@H](OP(=O)([O-])OP(=O)([O-])OC/C=C(/C)CC/C=C(/C)CC/C=C(/C)CC/C=C(/C)CC/C=C(/C)CC/C=C(/C)CC/C=C(/C)CC/C=C(/C)CC/C=C(\C)CC/C=C(\C)CCC=C(C)C)O[C@@H]5CO)[C@@H]4O)O[C@@H](C)[C@H](O)[C@H]3O)O[C@@H](C)[C@H](O)[C@H]2O)[C@@H]1O; InChIKey ZVSFTILXBXPGPM-UTBKYXBXSA-L

Synonyms: 3-acetamido-3-deoxy-alpha--D-fucosyl-(1->2)-alpha-L-rhamnosyl-(1->2)-alpha-L-rhamnosyl-(1->3)-beta-L-rhamnopyranosyl-(1->4)-N-acetyl-alpha-D-glucosaminyl-diphospho-ditrans,octacis-undecaprenol

MetaCyc CPD-24291

Formed in:
- dTDP-3-acetamido-3,6-dideoxy-alpha-D-galactopyranose + alpha-L-Rha-(1->2)-alpha-L-Rha-(1->3)-beta-L-Rha-(1->4)-alpha-D-GlcNAc-PP-Und <=> H+ + dTDP + alpha-D-Fuc3NAc-(1->2)-alpha-L-Rha-(1->2)-alpha-L-Rha-(1->3)-beta-L-Rha-(1->4)-alpha-D-GlcNAc-PP-Und (rxn58286)
- H+ [outside] + alpha-D-Fuc3NAc-(1->2)-alpha-L-Rha-(1->2)-alpha-L-Rha-(1->3)-beta-L-Rha-(1->4)-alpha-D-GlcNAc-PP-Und [inside] <=> H+ [inside] + alpha-D-Fuc3NAc-(1->2)-alpha-L-Rha-(1->2)-alpha-L-Rha-(1->3)-beta-L-Rha-(1->4)-alpha-D-GlcNAc-PP-Und [outside] (rxn59328)
Consumed in:
- 2 alpha-D-Fuc3NAc-(1->2)-alpha-L-Rha-(1->2)-alpha-L-Rha-(1->3)-beta-L-Rha-(1->4)-alpha-D-GlcNAc-PP-Und <=> H+ + Bactoprenyl diphosphate + Escherichia coli serotype O:2 O antigen (rxn59651)